Kinetic measurements of one enzymatic reaction
Homo sapiens: xanthine oxidase (EC 1.17.3.2), XDH (P47989). Source: Xanthine oxidase from human liver: purification and characterization (PMID 3010873).
  forward direction; tissue liver; rate law Michaelis-Menten; pH 6.8, 37 °C; Km(Formycin B) 0.00055 ± 7.2e-05 M, Vmax 7.5e-07 ± 3.333e-08 mol s^-1 g^-1

Reaction: H2O + O2 + Formycin B <-> H2O2 + Oxoformycin B (SABIO-RK)